MNXR95703: L-alanine transport via ABC system

Reaction: L-alanine [side 1] + H(+) [side 1] + ADP [side 1] + phosphate [side 1] = L-alanine [side 2] + ATP [side 1] + H2O [side 1]
Mass and charge balanced. Transport between compartments.
EC numbers: 3.6.3.22 (Transferred entry: 7.4.2.2)

The same reaction in each source database:
- BiGG ALAabc (L-alanine transport via ABC system): ADP C10H12N5O10P2 [cytosol] + L-Alanine [cytosol] + H+ [cytosol] + Phosphate [cytosol] = ATP C10H12N5O13P3 [cytosol] + H2O H2O [cytosol] + L-Alanine [extracellular]
- BiGG ALAabcpp (L-alanine transport via ABC system (periplasm)): ADP C10H12N5O10P2 [cytosol] + L-Alanine [cytosol] + H+ [cytosol] + Phosphate [cytosol] = ATP C10H12N5O13P3 [cytosol] + H2O H2O [cytosol] + L-Alanine [periplasm]
- ModelSEED rxn08097 (L-alanine transport via ABC system (periplasm); ALAabcpp; ATP phosphohydrolase (nonpolar-amino-acid-transporting); L-alanine transport via ABC system; nonpolar-amino-acid-transporting ATPase): H2O [inside] + ATP [inside] + L-Alanine [outside] = ADP [inside] + Phosphate [inside] + L-Alanine [inside] + H+ [inside]
- ModelSEED rxn10170 (nonpolar-amino-acid-transporting ATPase; 3.6.3.22-RXN.ce.metaexp.L-ALPHA-ALANINE_L-ALPHA-ALANINE; ATP phosphohydrolase (nonpolar-amino-acid-transporting); L-alanine transport via ABC system): H2O [inside] + ATP [inside] + L-Alanine [outside] = ADP [inside] + Phosphate [inside] + L-Alanine [inside] + H+ [inside]
